superoxide radicals degradation

Organism: Mus musculus
Source: MouseCyc (gene list; steps from MetaCyc)

Reactions in order:
1. 2 superoxide + 2 H+ => hydrogen peroxide + dioxygen (EC 1.15.1.1; SUPEROX-DISMUT-RXN; location: periplasm (sensu Gram-negative Bacteria), cytosol)
2. 2 hydrogen peroxide => 2 H2O + dioxygen (EC 1.11.1.6, 1.11.1.21; CATAL-RXN; location: periplasm (sensu Gram-negative Bacteria), cytosol)

Genes (5): Sod3, Sod1, Sod2, Sod1m, Cat

Identifier: DETOX1-PWY
Synonyms: removal of superoxide radicals
Pathway class: Reactive Oxygen Species Degradation
Part of: reactive oxygen species degradation
Expected taxonomic range: Eukaryota; Bacteria
References: PMID 11997379, 16126858, 8819328, 1731963, 7953568, 9765550, 9214587, 2263641, 12232134, 8668130

Summary (from the reference record of this pathway):
General Background

All organisms living in an aerobic environment are exposed to reactive oxygen species (ROS) that are formed through metabolic processes and various environmental stresses such as drought, air pollutants, UV light and high light intensities, chilling temperatures and external chemicals [PMID 11997379]. For example, active oxygen species are produced during the β-oxidation of fatty acids or as a result of photorespiration in photosynthetic organisms [PMID 8819328]. ROS such as superoxide and hydroxyl radicals as well as hydrogen peroxide can cause significant damage to proteins, nucleic acids and cell organelles.

Most of the aerobic organisms have developed defense systems to face oxidative stress and to scavenge oxidative radicals in the form of enzymes that can detoxify ROS, such as superoxide dismutase (SOD) and hydroperoxidase (CAT) [Beyer87]. For example, Arabidopsis thaliana, a member of the mustard family (oilseed plants), stores energy reserves preliminary as lipids that undergo β-oxidation during germination. The hydrogen peroxide that is produced during this metabolic process is detoxified by catalase. Another form of ROS, superoxide radicals, are by-products of aerobic electron transfer chains, and are disposed of by the action of superoxide dismutase. Since ROS can be found in any compartment of the eukaryotic cell, organisms have developed small gene families encoding for several SOD and CAT enzymes that operate in the various cell compartments [PMID 9765550, 9214587].

About This Pathway

SODs represent the first line of defense against ROS, converting superoxide radicals to hydrogen peroxide and water. SODs are differentiated with regard to their metal cofactor. There are iron-dependent, manganese-dependent and copper/zinc-dependent SODs, which differ not only in their metal cofactor but also in their subcellular location. In plants, FeSODs are located in chloroplasts and are regarded the most ancient SOD group. MnSODs are found in the mitochondrion and the peroxisome and are structurally very similar to FeSODs. The last group, the Cu-ZnSODs operates in chloroplasts, the cytosol and even the extracellular space. They are structurally very different from the other two SOD groups because of the different electrical properties of copper in comparison to iron or manganese, which resulted in a major structural change in the protein [PMID 11997379].

To date seven SODs have been identified in Arabidopsis thaliana, three of them iron-dependent, three having copper as metal cofactor and one manganese-dependent SOD [PMID 1731963, 2263641, 9765550]. It has been demonstrated that a copper-chaperone (AtCCS, At1g12520) is crucial for the activation of all three Cu/Zn-dependent SODs in this organism. The SOD holoenzyme usually constitutes either a homodimer or a homotetramer. However, the exact composition of the SODs in Arabidopsis is currently not known and remains to be verified (here displayed as polypeptides).

Catalase is second in the defense line against active oxygen, converting hydrogen peroxide into water and oxygen. Three genes encoding subunits of catalase and at least 6 catalase isoenzymes have been identified in Arabidopsis so far [PMID 12232134, 9214587, 8819328, 8668130]. Besides their implication in detoxifying ROS, catalases are thought to play a role in the signal transduction pathway in plants leading to the development of SAR (systemic aquired resistance) [PMID 7953568]. The functional protein of catalase is a tetramer but the question whether it exists as homo- or heterotetramer of different subunits remains to be investigated.
